# hsa-miR-106a-5p (part 1 of 2)

Organism: Homo sapiens
Source: miRTarBase
Content: experimentally tested microRNA to target interactions; genes are those of the organism named

Repressed targets with strong evidence (42):
- APC (APC regulator of Wnt signaling pathway): Luciferase reporter assay, qRT-PCR, TOPﬂash/FOPﬂash reporter assay, Western blot (site AGUGAAGUAUAAUCAGCACUUUG, AGUGAAGUAUAAUCAGCAGAAUG); PMID 27815074
- APP (amyloid beta precursor protein): Luciferase reporter assay, Western blot, qRT-PCR (site AATCCCTGTTCATTGTAAGCACTTTT, AAUCCCUGUUCAUUGUAAGCACUUUU); PMID 18684319
- ARID4B (AT-rich interaction domain 4B): Luciferase reporter assay, Western blot;Other; PMID 17575136
- ATG7 (autophagy related 7): Luciferase reporter assay, qRT-PCR, Western blot; PMID 27981410
- ATM (ATM serine/threonine kinase): Luciferase reporter assay, qRT-PCR, Western blot (site ACGCCUGUAAUCCCAGCACUUUG); PMID 23857602
- BCL10 (BCL10 immune signaling adaptor): Luciferase reporter assay, Western blot (site uGGAUUuuuUUUAGUAUAAGCACUUUC, UGGAUUuuuuUUAGUAUAGUAGAGGGC); PMID 23807165
- BMP2 (bone morphogenetic protein 2): Flow, Luciferase reporter assay, qRT-PCR, Western blot; PMID 23399447
- BTG3 (BTG anti-proliferation factor 3): PAR-CLIP, HITS-CLIP, luciferasereporterassay, westernblotting, qrt-pcr; PMID 32627648
- CASP7 (caspase 7): Luciferase reporter assay, Western blot (site UuuATGGCAAAGAuuuUuGGCACuuuG, UuUAuGuACGGTAuuuUuGUAGAGGGG); PMID 23807165
- CCND1 (cyclin D1): qRT-PCR, Western blot; PMID 23836497
- CDKN1A (cyclin dependent kinase inhibitor 1A): qRT-PCR, Luciferase reporter assay, Western blot, Reporter assay;Other; Luciferase reporter assay, Western blot (site AGAAGUAAACAGAUGGCACUUUG, CCUCCCCAGUUCAUUGCACUUUG); qRT-PCR, Luciferase reporter assay, Western blot; qRT-PCR, Luciferase reporter assay, Western blot, Microarray; PMID 18212054, 19782699, 20190813, 20385818
- CDX2 (caudal type homeobox 2): qRT-PCR, Western blot; PMID 25950430
- CXCL8 (C-X-C motif chemokine ligand 8): Luciferase reporter assay; PMID 26265888
- CYP19A1 (cytochrome P450 family 19 subfamily A member 1): Luciferase reporter assay; PMID 23438603
- E2F1 (E2F transcription factor 1): Immunohistochemistry, Microarray, Western blot; Luciferase reporter assay, Western blot (site GGGGGGGCUCUAACUGCACUUUC, CCCACCCUCCAATCUGCACUUUG); Immunohistochemistry, Microarray, Western blot, qRT-PCR, Luciferase reporter assay, Other, rna-seq; PMID 20643754, 21656380, 32174776, 33037409
- ERCC1 (ERCC excision repair 1, endonuclease non-catalytic subunit): qRT-PCR, Western blot; PMID 25950430
- FAS (Fas cell surface death receptor): Luciferase reporter assay (site GUUACUGAACAGGCAGGCCACUUUG, GUUACUGAACAGGCAGGCCUGAAUG); Flow, Immunohistochemistry, In situ hybridization, Luciferase reporter assay, qRT-PCR, Western blot (site guuaCUGAACAGGCAGGCCACUUUg, guuaCUGAACAGGCAGGGGTGAAAg); PMID 22431000, 27142596
- FOXQ1 (forkhead box Q1): PAR-CLIP, luciferasereporterassay, westernblotting, qrt-pcr; PMID 31897182
- HIF1A (hypoxia inducible factor 1 subunit alpha): Luciferase reporter assay, qRT-PCR, Western blot (site AAUGUUUGAUUUUAUGCACUUUG); PMID 27325313
- HIPK3 (homeodomain interacting protein kinase 3): Luciferase reporter assay; PMID 17575136
- HMGA2 (high mobility group AT-hook 2): Flow, Immunohistochemistry, Luciferase reporter assay, qRT-PCR, Western blot; PMID 27383537
- IL10 (interleukin 10): Luciferase reporter assay, qRT-PCR (site GCTCACGCCTGTAATCCCAGCACTTTG); PMID 19307576
- MAPK9 (mitogen-activated protein kinase 9): Immunoblot, Luciferase reporter assay, qRT-PCR; PMID 23029228
- MFN2 (mitofusin 2): Luciferase reporter assay, Western blot (site GCACUUUA, CGCACGA); PMID 27565029
- MGST2 (microsomal glutathione S-transferase 2): qRT-PCR, Western blot; PMID 25950430
- MYB (MYB proto-oncogene, transcription factor): Luciferase reporter assay (site uggagaaauguguucgcugcuau, uuuagccuguagucaugcugcua); PMID 26265888
- MYLIP (myosin regulatory light chain interacting protein): Luciferase reporter assay, Western blot;Other; PMID 17575136
- PTEN (phosphatase and tensin homolog): Luciferase reporter assay, qRT-PCR, Western blot (site GGAUUAAUAAAGAUGGCACUUUC); qRT-PCR, Western blot; Luciferase reporter assay, Western blot (site GCACUUU, CGCGAAG); Other, Luciferase reporter assay, qRT-PCR, Western blot; PMID 24108762, 26306906, 26097565, 19175831
- RARB (retinoic acid receptor beta): Luciferase reporter assay, qRT-PCR, Western blot; PMID 27342319
- RB1 (RB transcriptional corepressor 1): Immunohistochemistry, Microarray, Western blot; Luciferase reporter assay, Microarray, Western blot, Reporter assay; Luciferase reporter assay, qRT-PCR, Western blot; PMID 20643754, 16461460, 20889678
- RBL2 (RB transcriptional corepressor like 2): Luciferase reporter assay; PMID 24045973
- RND3 (Rho family GTPase 3): qRT-PCR, Western blot; PMID 25950430
- RUNX1 (RUNX family transcription factor 1): Luciferase reporter assay, qRT-PCR, Western blot (site ACACATGCAGTAGCACTTTG, ACACATGCAGTGGGAGTGTG); PMID 17589498
- RUNX3 (RUNX family transcription factor 3): Luciferase reporter assay, qRT-PCR, Western blot (site GGUUCCCAGUGCCCAGCACUUUG, GGUUCCCAGUGCCCAGGAGUAUG); PMID 23932924
- SIRPA (signal regulatory protein alpha): Luciferase reporter assay; PMID 23562609
- SLC2A3 (solute carrier family 2 member 3): Luciferase reporter assay, qRT-PCR, Western blot; PMID 24124917
- STAT3 (signal transducer and activator of transcription 3): qRT-PCR, Western blot; Luciferase reporter assay; Luciferase reporter assay, qRT-PCR, Western blot (site CUUUGAGCAAUCUGGGCACUUUU, CAUACUCCUGGCAUUGCACUUUU); qRT-PCR, Western blot, Luciferase reporter assay, rna-seq; PMID 23836497, 23399684, 27325313, 33037409
- TGFBR2 (transforming growth factor beta receptor 2): Luciferase reporter assay, qRT-PCR (site UAGCCAAUAACAUUUGCACUUUA); PMID 22912877
- TIMP2 (TIMP metallopeptidase inhibitor 2): In situ hybridization, Luciferase reporter assay, qRT-PCR, Western blot (site guagguauuagacuuGCACUUUu, guagguauuagacuuCGTGAAAa); Luciferase reporter assay, qRT-PCR, Western blot (site GUAGGUAUUAGACUUGCACUUUU); Luciferase reporter assay; PMID 24440352, 24444603, 24704830
- ULK1 (unc-51 like autophagy activating kinase 1): Luciferase reporter assay, qRT-PCR, Western blot (site CACCCAAGCACUUUA, CACCCAAGGATAUCA); PMID 27372519
- VEGFA (vascular endothelial growth factor A): ELISA, Luciferase reporter assay (site GAGACTCTGCGCAGAGCACTTTG); PMID 18320040
- XIST (X inactive specific transcript): Flow cytometry, Luciferase reporter assay, qRT-PCR; PMID 33400246

Tested and not found to be a functional target (2):
- LIMK1 (LIM domain kinase 1): Immunoblot, Luciferase reporter assay, qRT-PCR; PMID 23029228
- FASTK (Fas activated serine/threonine kinase): Luciferase reporter assay, Microarray, qRT-PCR, Western blot; PMID 24013584

Weak evidence from CLASH, PMID 23622248 (44):
- AGO1 (argonaute RISC component 1)
- ARHGAP5 (Rho GTPase activating protein 5)
- ARL9 (ARF like GTPase 9)
- CCDC47 (coiled-coil domain containing 47)
- CHST14 (carbohydrate sulfotransferase 14)
- CHTF8 (chromosome transmission fidelity factor 8)
- CKAP2 (cytoskeleton associated protein 2)
- COL2A1 (collagen type II alpha 1 chain)
- CUL4A (cullin 4A)
- CYB561D1 (cytochrome b561 family member D1)
- DCBLD2 (discoidin, CUB and LCCL domain containing 2)
- DLST (dihydrolipoamide S-succinyltransferase)
- EIF3M (eukaryotic translation initiation factor 3 subunit M)
- EIF4G2 (eukaryotic translation initiation factor 4 gamma 2)
- GNB1 (G protein subunit beta 1)
- HEATR1 (HEAT repeat containing 1)
- HOXC11 (homeobox C11)
- KPNA2 (karyopherin subunit alpha 2)
- MTF1 (metal regulatory transcription factor 1)
- MTMR3 (myotubularin related protein 3)
- NOTCH2 (notch receptor 2)
- PELI1 (pellino E3 ubiquitin protein ligase 1)
- PPP2R1A (protein phosphatase 2 scaffold subunit Aalpha)
- PRPF8 (pre-mRNA processing factor 8)
- PRRC2A (proline rich coiled-coil 2A)
- PUDP (pseudouridine 5'-phosphatase)
- RAD23B (RAD23 nucleotide excision repair protein B)
- RDH11 (retinol dehydrogenase 11)
- RNF182 (ring finger protein 182)
- RPH3A (rabphilin 3A)
- RTCA (RNA 3'-terminal phosphate cyclase)
- RTN3 (reticulon 3)
- SDHA (succinate dehydrogenase complex flavoprotein subunit A)
- SEPTIN2 (septin 2)
- SH3BP5L (SH3 binding domain protein 5 like)
- SIPA1L3 (signal induced proliferation associated 1 like 3)
- SMG1 (SMG1 nonsense mediated mRNA decay associated PI3K related kinase)
- TFG (trafficking from ER to golgi regulator)
- TTLL12 (tubulin tyrosine ligase like 12)
- VDAC1 (voltage dependent anion channel 1)
- WEE1 (WEE1 G2 checkpoint kinase)
- XIAP (X-linked inhibitor of apoptosis)
- ZBTB47 (zinc finger and BTB domain containing 47)
- ZNF598 (zinc finger protein 598, E3 ubiquitin ligase)

Weak evidence from HITS-CLIP, PMID 19536157 (11):
PEA15 ZBED1 YTHDC1 GOLGA2 FAHD1 KLRD1 MAPKAPK5 ACOX1 RFXAP CDIPT ZNF454

Weak evidence from HITS-CLIP, PMID 21572407 (2):
ARHGAP42, PCNX2

Weak evidence from HITS-CLIP, PMID 22927820 (6):
CCDC30, ENTPD4, HAS2, MTMR9, SLC35F6, STAC2

Weak evidence from HITS-CLIP, PMID 23313552 (118):
SH3BP5 SYNPO2L CCDC125 UBE2V2 GTF2IRD2B LINC00598 GDF5-AS1 ZNF665 SANBR ATP1B3 ASB16 WWC1 MYO1F SLC6A4 PARD3 HOOK3 FOXRED2 H2BC11 SGTB CD28 PRXL2A TMOD3 GTF2H3 ZNF7 RNF115
ZNF174 SUGP1 RTN2 DCTN5 MANEAL PDHB DDI2 CPS1 THEM4 SLC35F5 MAN2B2 LDHD RNF19B ABCG8 BHMT2 RNF34 OCIAD1 MYLK3 DNAJB13 KLHL27 FKBP14 TNIP3 CXorf38 RBM41 BCAS4
METTL8 C14orf119 KCNK6 ESR2 GNB5 XTBD1 F2RL1 MSH3 PTGIS SERINC1 ISCA2 ZNF446 RABGAP1L ZNF578 ZNF347 HS3ST1 BKGD PURB MINK1 SLC1A5 CCL5 TRAF3IP2 ZYG11A SF3B3 DRAXIN
ACOT9 C1orf50 TENT4B STX4 TRIOBP ABHD18 LRIF1 DNAL1 LRRD1 TSPAN6 ZMAT3 IRAK4 KLF10 CEP104 GTF2IRD2 VPS53 QRFPR UBOX5 CPT1A CCDC198 ORAI2 GEMIN8 NUGGC MYPN TLR7
GPRIN3 MTRFR PDE4C ANKS4B NUDT3 SLC25A33 SLC7A11 LY6G5B FAAP24 RPL14 DNAJB4 RFK KCND3 EIF2B2 ZBTB25 CAPZA2 ZNF426 LGSN

Weak evidence from HITS-CLIP, PMID 23706177 (6):
ABI2 N4BP2L2 RAB42 RMND1 WDR73 ZNF785

Weak evidence from HITS-CLIP, PMID 23824327 (37):
- RANGAP1 (Ran GTPase activating protein 1)
- USP32 (ubiquitin specific peptidase 32)
- OSTM1 (osteoclastogenesis associated transmembrane protein 1)
- PNRC1 (proline rich nuclear receptor coactivator 1)
- DEGS1 (delta 4-desaturase, sphingolipid 1)
- POLM (DNA polymerase mu)
- KIAA0232 (KIAA0232)
- ICA1L (islet cell autoantigen 1 like)
- MELK (maternal embryonic leucine zipper kinase)
- ELOC (elongin C)
- GATAD1 (GATA zinc finger domain containing 1)
- H2BC8 (H2B clustered histone 8)
- CDIN1 (CDAN1 interacting nuclease 1)
- LSM3 (LSM3 homolog, U6 small nuclear RNA and mRNA degradation associated)
- CBX5 (chromobox 5)
- C15orf40 (chromosome 15 open reading frame 40)
- WDR53 (WD repeat domain 53)
- TM4SF5 (transmembrane 4 L six family member 5)
- SRCAP (Snf2 related CREBBP activator protein)
- HYCC2 (hyccin PI4KA lipid kinase complex subunit 2)
- POLR3F (RNA polymerase III subunit F)
- ATAT1 (alpha tubulin acetyltransferase 1)
- DHODH (dihydroorotate dehydrogenase (quinone))
- GTF2H2C (GTF2H2 family member C)
- SPIB (Spi-B transcription factor)
- FAXC (failed axon connections homolog, metaxin like GST domain containing)
- CBX8 (chromobox 8)
- GRK3 (G protein-coupled receptor kinase 3)
- HIP1 (huntingtin interacting protein 1)
- CYB5A (cytochrome b5 type A)
- MFSD2A (MFSD2 lysolipid transporter A, lysophospholipid)
- SPCS1 (signal peptidase complex subunit 1)
- BRI3BP (BRI3 binding protein)
- LIAS (lipoic acid synthetase)
- APOH (apolipoprotein H)
- FEM1A (fem-1 homolog A)
- PAK6 (p21 (RAC1) activated kinase 6)

Weak evidence from HITS-CLIP, PMID 24906430 (3):
- MYH9 (myosin heavy chain 9)
- PIWIL2 (piwi like RNA-mediated gene silencing 2)
- PRKCB (protein kinase C beta)

Weak evidence from HITS-CLIP, PMID 27418678 (11):
- MRPS10 (mitochondrial ribosomal protein S10)
- ZNF786 (zinc finger protein 786)
- DCPH1 (damage control phosphatase 1)
- FAM241A (family with sequence similarity 241 member A)
- OLAH (oleoyl-ACP hydrolase)
- SP2 (Sp2 transcription factor)
- DNAAF10 (dynein axonemal assembly factor 10)
- LRRC58 (leucine rich repeat containing 58)
- C17orf75 (chromosome 17 open reading frame 75)
- MPPE1 (metallophosphoesterase 1)
- SON (SON DNA and RNA binding protein)

Weak evidence from Immunocytochemistry, Immunohistochemistry, qRT-PCR, PMID 24474786 (1):
- MAPK14 (mitogen-activated protein kinase 14)

Weak evidence from PAR-CLIP, HITS-CLIP, PMID 21572407 (3):
- CERCAM (cerebral endothelial cell adhesion molecule)
- USP48 (ubiquitin specific peptidase 48)
- ACSL4 (acyl-CoA synthetase long chain family member 4)

Weak evidence from PAR-CLIP, PMID 20371350 (41):
- AGMAT (agmatinase (putative))
- BICD2 (BICD cargo adaptor 2)
- C18orf32 (chromosome 18 open reading frame 32)
- CAV1 (caveolin 1)
- CCDC137 (coiled-coil domain containing 137)
- CCDC6 (coiled-coil domain containing 6)
- CCDC71L (coiled-coil domain containing 71 like)
- CEP43 (centrosomal protein 43)
- CLIP4 (CAP-Gly domain containing linker protein family member 4)
- COX6B1 (cytochrome c oxidase subunit 6B1)
- CRK (CRK proto-oncogene, adaptor protein)
- DCAF8 (DDB1 and CUL4 associated factor 8)
- DSPP (dentin sialophosphoprotein)
- EFCAB14 (EF-hand calcium binding domain 14)
- EIF4A2 (eukaryotic translation initiation factor 4A2)
- F2R (coagulation factor II thrombin receptor)
- GPR137B (G protein-coupled receptor 137B)
- HAUS8 (HAUS augmin like complex subunit 8)
- HMGB2 (high mobility group box 2)
- ITGB1 (integrin subunit beta 1)
- KCNB1 (potassium voltage-gated channel subfamily B member 1)
- KDM6B (lysine demethylase 6B)
- LRP12 (LDL receptor related protein 12)
- LRPAP1 (LDL receptor related protein associated protein 1)
- MIMS1 (mitochondrial inner membrane structural 1)
- NKIRAS1 (NFKB inhibitor interacting Ras like 1)
- OTUD4 (OTU deubiquitinase 4)
- PRRG4 (proline rich and Gla domain 4)
- RACGAP1 (Rac GTPase activating protein 1)
- RBM12B (RNA binding motif protein 12B)
- RPL17-C18orf32 (RPL17-C18orf32 readthrough)
- RPRD2 (regulation of nuclear pre-mRNA domain containing 2)
- RRAS2 (RAS related 2)
- SCAMP2 (secretory carrier membrane protein 2)
- SESN3 (sestrin 3)
- SNAP47 (synaptosome associated protein 47)
- TSKU (tsukushi, small leucine rich proteoglycan)
- ZBTB37 (zinc finger and BTB domain containing 37)
- ZBTB7A (zinc finger and BTB domain containing 7A)
- ZNF35 (zinc finger protein 35)
- ZNF354B (zinc finger protein 354B)

Weak evidence from PAR-CLIP, PMID 21572407 (87):
- RAB10 (RAB10, member RAS oncogene family)
- EPHA4 (EPH receptor A4)
- ZBTB18 (zinc finger and BTB domain containing 18)
- RRN3 (RNA polymerase I transcription factor RRN3)
- PHAF1 (phagophore assembly factor 1)
- TCF7L2 (transcription factor 7 like 2)
- RPF2 (ribosome production factor 2 homolog)
- RLIM (ring finger protein, LIM domain interacting)
- FICD (FIC domain protein adenylyltransferase)
- FOXC1 (forkhead box C1)
- LEPROT (leptin receptor overlapping transcript)
- ENPP5 (ectonucleotide pyrophosphatase/phosphodiesterase family member 5)
- SOCS7 (suppressor of cytokine signaling 7)
- REEP3 (receptor accessory protein 3)
